Curated chemical-gene interactions, Comparative Toxicogenomics Database
Organism: Homo sapiens

The compound results in increased expression of protein:
- NFKBIA, NOS2 (PMID 21078380)

The compound results in increased phosphorylation of protein:
- AKT1 (PMID 21078380)

Compound: 4'-(6,7-dimethoxy-3,4-dihydro-1H-isoquinolin-2-ylmethyl)biphenyl-4-ol (MeSH C569748)
